Alternate Carbon metabolism in Shigella boydii Sb227
Subsystem of iSBO_1134, a genome-scale metabolic model of Shigella boydii Sb227. It holds 1 reaction and 2 genes.

1. 2,4-dihydroxyhept-2-ene-1,7-dioic acid aldolase (DHEDAA), EC 4.1.2.52
   2,4-Dihydroxyhept-2-enedioate -> Pyruvate + Succinic semialdehyde  (cytosol)
   Genes: hpaI and SBO_2049

Genes: hpaI, SBO_2049